# Berzosertib (USAN/INN)
KEGG drug D11148

## Properties
- Formula: C24H25N5O3S
- Exact mass: 463.1678
- Mol weight: 463.55

## Efficacy
- Antineoplastic, Serine/threonine kinase inhibitor

## Targets
- ATR

## Pathways of the targets
- Cell cycle (hsa04110)
- p53 signaling pathway (hsa04115)
- Cellular senescence (hsa04218)

## Classification
- Target-based classification of drugs > Protein kinases > Serine/threonine kinases > Other > ATR

## Comment
- Treatment of solid tumors

## Cross-references
- CAS: 1232416-25-9
- PubChem: 376219072
